Pathway figure: Targeting the mitogen-activated protein kinase pathway: physiological feedback and drug response
Paper: Targeting the mitogen-activated protein kinase pathway: physiological feedback and drug response. Christine A. Pratilas, et al. Clin Cancer Res. ;16(13):3329-3334. PMC2912210, F1
Candidate Homo sapiens genes, from OCR of the figure and alias matching: EGFR, GRB2, NF1, ELK1, MYC, FOS
Candidate Mus musculus genes, from OCR of the figure and alias matching: Egfr, Grb2, ras, Nf1, Elk1, Myc, Fos

Caption: The classical MAP kinase pathway is activated in human tumors by several mechanisms including the binding of ligand to receptor tyrosine kinases (RTKs), mutational activation of an RTK, by loss of the tumor suppressor NF1, or by mutations in RAS, BRAF and MEK1. Phosphorylation and thus activation of ERK regulates transcription of target genes which promote cell cycle progression and tumor survival. The ERK pathway contains a classical feedback loop in which the expression of feedback elements such as SPRY and DUSP family proteins are regulated by the level of ERK activity. Loss of expression of SPRY and DUSP family members due to promoter methylation or deletion is thus permissive for persistently elevated pathway output. In the case of tumors with V600EBRAF expression, pathway output is enhanced by impaired upstream feedback regulation.
